PLIN2 in liver disease
Emerging roles and therapeutic implications of lipid droplet protein perilipin 2 in liver disease. Xuwen Xiang, et al. Genes Dis. 2026 Jan;13(1). PMC12512984, F4

Role of PLIN2 in liver disease. (A) After HBx enters hepatocytes, mitochondrial ROS increases, which boosts PLIN2 expression, leading to the formation and accumulation of LDs through PPARα-RXRA and CREB-CREBBP pathways. Knockout of Abcb4 could inhibit PLIN2 expression and alleviate LD accumulation through the AMPK-CREB pathway. (B) In HCV-infected hepatocytes, higher PLIN2 levels increase the surface area of LD, providing a platform for more efficient HCV assembly. PLIN2 also promotes the total content of TAG and CE, aiding in the production of infectious viral particles, and increases HCV pseudo particle (HCVpp) entry and occludin expression. Inhibiting PLIN2 affects the transport of core and NS5A to the LD surface, hindering virus assembly initiation, and accelerates ApoE degradation by lysosomes, impacting virus assembly. (C) Alcohol can lead to CerS6 up-regulation, Setdb1 down-regulation, and compensatory down-regulation of miR-150 in cells. CerS6 up-regulation may enhance PLIN2 RNA stability, increase PLIN2 levels, promote LD formation, and promote alcoholic steatosis. Setdb1 down-regulation increases PLIN2 active transcription, inhibits AMPK phosphorylation, disrupts the formation of the CMA protein complex that captures PLIN2, stabilizes PLIN2 protein, and prevents LD degradation. miR-150 up-regulation could activate PLIN2 transcription and promote LD accumulation. (D) The increase in intracellular PLIN2 under HFD causes TAG and SE accumulation or promotes peroxisomal sequestration of unwanted or harmful lipids through oxidative chain reactions, leading to increased lipid peroxidation. Knockdown of PLIN2 could promote ATGL and autophagy to significantly increase FA oxidation. (E) PLIN2 increases in HCC cells, which inhibits the activity of the AMPK/ULK1 pathway, thereby delaying the degradation of HIF1α by lysosomes and promoting the proliferation of HCC cells. Trip13 expression increases in HCC cells, and inhibition of Trip13 can promote LD accumulation through the insulin receptor/Akt pathway. In the presence of PLIN2, through some unknown mechanism, LDs may convert into aMTOCs, destroy spindle polarity in mitosis, and lead to tumor cell death. Akt, protein kinase B; aMTOCs, acentric microtubule organizing centers; AMPK, adenosine monophosphate-activated protein kinase; Abcb4, ATP binding cassette subfamily B member 4; ApoE, apolipoprotein E; ATGL, adipose triacylglyceride lipase; CE, cholesteryl ester; CerS6, ceramide synthase 6; CMA, companion mediated autophagy; ER, endoplasmic reticulum; FA, fatty acid; HBx, hepatitis B virus X protein; HCC, hepatocellular carcinoma; HCV, hepatitis C virus; HFD, high-fat diet; HIF1α, hypoxia-inducible factor alpha; LDs, lipid droplets; PLIN2, perilipin 2; PPARγ, peroxisome proliferator-activated receptor γ; ROS, reactive oxygen species; SE, sterol ester; Setdb1, SET domain bifurcated 1; TAG, triacylglycerol; Trip13, thyroid hormone receptor factor 13; Ubr1, ubiquitin protein ligase E3 component n-recognin 1; ULK1, Unc-51-like autophagy-activating kinase 1; PPARα, peroxisome proliferator-activated receptor alpha; RXRA, retinoid X receptor alpha; CREB, cAMP-response element binding protein; CREBBP, CREB-binding protein

Text mining of the figure suggests these Homo sapiens genes: ABCB4, APOE, PLIN2, TRIP13, CERS6, SETDB1
